H1-1 (histone cluster 1, H1a)
Signalling relations curated in SPIKE. Organism: Homo sapiens.

- Member of: H1 (family)
- Upstream: PARP1 inhibits (-) the regulation of chromatin condensation by H1 by mrna stability, acting on H1-1 [Keppler 2008, PMID 18851700]
- Upstream: CycB-Cdc2 inhibits (-) the regulation of SWI/SNF by H1 by phosphorylation, acting on H1-1 [Hill 2000, PMID 10995232]
- Upstream: PARP1 activates (+) the regulation of the regulation of Damage processing by LIG3 by H1 by physical interaction, acting on H1-1 [Rosidi 2008, PMID 18250087]
- Interacts with: SIRT2 [PMID 19895577]; ADPRH [PMID 19895577]; PA2G4 (Y2H) [PMID 17145710]